# Thyroglobulin triiodothyronine
KEGG compound C16730
Also called: [Thyroglobulin]-3,5,3'-triiodo-L-thyronine

[Properties]
  Formula: C16H11I3N2O4R2

[Reactions]
  [Thyroglobulin]-3,5-diiodo-L-tyrosine + [Thyroglobulin]-3-iodo-L-tyrosine + Hydrogen peroxide <=> Thyroglobulin triiodothyronine + Thyroglobulin dehydroalanine + 2 H2O (R08522, EC 1.11.1.8)
  Thyroglobulin triiodothyronine <=> Triiodothyronine (R08524)

[Comment]
  Generic compound in reaction hierarchy
  Prohormone of Triiodothyronine

[Cross-references]
  PubChem: 96023254
